Regulon: PFL_0254 regulon
Organism: Azotobacter vinelandii AvOP
Source: RegPrecise 3
Regulator type: Transcription factor
Regulation mode: repressor
Size: 1 genes in 1 operons
Method: comparative genomics reconstruction; positions are relative to the first gene's start codon
Biological process: Sugar utilization
Regulator family: LacI
Regulator locus tag: Avin_21780
Regulog: PFL_0254 - Pseudomonadaceae

Regulated operons:
Operon PFL_0254
  Site: TTATGTCAGCGCTAACATGC at -168 (score 6.1)
  PFL_0254 (Avin_21780): Transcriptional regulator, LacI family
